Lysine
Homo sapiens, Comparative Toxicogenomics Database, MeSH D008239

Interactions in context:
- APP protein mutant form results in decreased abundance of Lysine (PMID 39172838)
- PF-06840003 inhibits the reaction [APP protein mutant form results in decreased abundance of Lysine] (PMID 39172838)
- MAPT protein mutant form results in decreased abundance of Lysine (PMID 39172838)
- PF-06840003 inhibits the reaction [MAPT protein mutant form results in decreased abundance of Lysine] (PMID 39172838)

Effects on cell and tissue processes:
- [malaoxon results in increased alpha-amino acid metabolic process] which results in increased abundance of Lysine, in Hep G2 Cells (PMID 30673264)
- [Malathion results in increased alpha-amino acid metabolic process] which results in decreased abundance of Lysine, in Hep G2 Cells (PMID 30673264)
- [[Adenosine Triphosphate co-treated with lipopolysaccharide, Escherichia coli O111 B4] affects amino acid metabolic process] which results in increased abundance of Lysine, in THP-1 Cells (PMID 37001609)
- [[Adenosine Triphosphate co-treated with lipopolysaccharide, Escherichia coli O111 B4 co-treated with hydroxysafflor yellow A] affects amino acid metabolic process] which results in increased abundance of Lysine, in THP-1 Cells (PMID 37001609)
- [[Melatonin co-treated with ortho-topolin riboside] affects amino acid metabolic process] which results in decreased abundance of Lysine, in A549 Cells (PMID 38325522)
- [[Melatonin co-treated with ortho-topolin riboside] affects amino acid metabolic process] which results in decreased abundance of Lysine, in Lung, Cell Line, Tumor (PMID 38325522)
- [ortho-topolin riboside affects amino acid metabolic process] which results in decreased abundance of Lysine, in Lung, Cell Line, Tumor (PMID 35066937, 38325522)
- [ortho-topolin riboside affects amino acid metabolic process] which results in decreased abundance of Lysine, in A549 Cells (PMID 38325522)
- [[Vehicle Emissions results in increased abundance of Air Pollutants] which affects cellular metabolic process] which affects the abundance of Lysine, in Lung (PMID 37141245)
- [genipin binds to Lysine] which results in increased detection of oxidative stress, in Hep G2 Cells (PMID 39914502)
- [[genipin binds to Lysine] which results in increased detection of oxidative stress] which affects regulation of mitochondrial membrane potential, in Hep G2 Cells, Mitochondria (PMID 39914502)
- [[genipin binds to Lysine] which results in increased detection of oxidative stress] which results in decreased abundance of Glutathione, in Hep G2 Cells (PMID 39914502)
- [[genipin binds to Lysine] which results in increased detection of oxidative stress] which results in increased abundance of Malondialdehyde, in Hep G2 Cells (PMID 39914502)
- [[genipin binds to Lysine] which results in increased detection of oxidative stress] which results in increased abundance of Reactive Oxygen Species, in Hep G2 Cells (PMID 39914502)
- [4'-methoxy-1-naphthylfenoterol affects lysine metabolic process] which results in increased abundance of Lysine, in Pancreas, Cell Line, Tumor (PMID 28741686)
- Lysine results in increased negative regulation of toxin transport, in MCF-7 Cells (PMID 28174119)
- [Lysine results in increased negative regulation of toxin transport] which results in decreased import of beta-N-methylamino-L-alanine, in MCF-7 Cells (PMID 28174119)
- [genipin binds to Lysine] which results in increased reactive oxygen species metabolic process, in Hep G2 Cells (PMID 39914502)
- [[genipin binds to Lysine] which results in increased reactive oxygen species metabolic process] which results in increased abundance of Reactive Oxygen Species, in Hep G2 Cells (PMID 39914502)
